Curated chemical-gene interactions, Comparative Toxicogenomics Database
Organism: Cricetulus griseus

Interactions in context:
- CBR3 protein results in increased metabolism of the compound (PMID 18983989)
- CHCR1 protein results in increased metabolism of the compound (PMID 18983989)
- CHCR2 protein results in increased metabolism of the compound (PMID 18983989)

Compound: 4-benzoylpyridine (MeSH C066738)
